Text mining of the figure suggests these Homo sapiens genes: SMAD7, BMP6, HFE, BAMBI, SMAD6, SMAD5, SMAD1, SMAD4

Caption: Proposed model describing the regulatory pathway between Smad7 and hepcidin expression in hepatocytes. A, Under normal conditions, hepcidin expression is regulated by BMP6 signalling via a complex comprised of Smad4 and phosphor‐Smad1/5/8. Smad7 inhibits hepcidin expression by targeting the Smad4‐phosphor‐Smad1/5/8 complex. B, Deletion of Smad7 in hepatocytes leads to increased hepcidin expression. C, During dietary iron overload, Smad6, Bambi and Follistatin assume the inhibitory function of Smad7, thereby functionally taking the place of Smad7 in inhibiting BMP‐Smad signalling
Paper: Smad7 deficiency decreases iron and haemoglobin through hepcidin up‐regulation by multilayer compensatory mechanisms. Peng An, et al. J Cell Mol Med. 2018 Jun;22(6):3035-3044. PMC5980186, Figure 5
Pathway figure: Proposed model describing the regulatory pathway between Smad7 and hepcidin expression in hepatocytes
